# Paromamine + S-Adenosyl-L-methionine + Reduced acceptor <=> 4'-Oxolividamine + L-Methionine + 5'-Deoxyadenosine + Acceptor + H2O
KEGG reaction R11274

## Equation
Paromamine + S-Adenosyl-L-methionine + Reduced acceptor <=> 4'-Oxolividamine + L-Methionine + 5'-Deoxyadenosine + Acceptor + H2O

## Compounds
* H2O (C00001, H2O)
* S-Adenosyl-L-methionine (C00019, C15H22N6O5S)
* Acceptor (C00028)
* Reduced acceptor (C00030)
* L-Methionine (C00073, C5H11NO2S)
* Paromamine (C01743, C12H25N3O7)
* 5'-Deoxyadenosine (C05198, C10H13N5O3)
* 4'-Oxolividamine (C21257, C12H23N3O6)

## Substrate-product pairs
* Paromamine / 4'-Oxolividamine (RC03406)

## Pathways
* Neomycin, kanamycin and gentamicin biosynthesis (map00524)
* Biosynthesis of secondary metabolites (map01110)

## Orthologs
* radical SAM diol-dehydratase (aprD4, K20575)
